Regulon: YE4144 regulon
Species: Serratia proteamaculans 568
Database: RegPrecise 3
Biological process: Metabolite transport
Regulator family: GntR/MocR
Regulator locus tag: Spro_0076
Regulog: YE4144 - Enterobacteriales
Regulator type: Transcription factor
Size: 1 genes in 1 operons
Method: comparative genomics reconstruction; positions are relative to the first gene's start codon

Regulated operons:
- PF01810. Site: AACTGTATCCATGA-(17)-TTCTGTCACCATCT at -99 (score 9.2). Genes: PF01810 (Spro_0075): Transporter, LysE family.
